URA10 (SGD:S000004884)
Organism: Saccharomyces cerevisiae S288C
Type: Gene Ontology causal activity model

Annotated activities:
- URA10 acts in pyrimidine ribonucleoside biosynthetic process [PMID 2182197]
- URA10 acts in 'de novo' pyrimidine nucleobase biosynthetic process [PMID 2182197]
- URA10 has orotate phosphoribosyltransferase activity [PMID 2182197]
Other statements:
- URA10 (located in cytoplasm) [PMID 14562095]